Pathway: L-methionine biosynthesis via de novo pathway
Organism: Citrobacter koseri (strain ATCC BAA-895 / CDC 4225-83 / SGSC4696)

Class: Amino-acid biosynthesis

Sub-pathway: L-methionine from L-homocysteine (MetE route)
Step 1 of 1: 5-methyltetrahydropteroyltriglutamate--homocysteine methyltransferase, gene metE (CKO_00171), UniProt A8ACX7, EC 2.1.1.14
  5-methyltetrahydropteroyltri-L-glutamate + L-homocysteine = tetrahydropteroyltri-L-glutamate + L-methionine [RHEA:21196]
  Cofactors: Zn(2+)
  Evidence for the pathway: by sequence model

Sub-pathway: O-succinyl-L-homoserine from L-homoserine
Step 1 of 1: Homoserine O-succinyltransferase, gene metAS (CKO_03907), UniProt A8ANC0, EC 2.3.1.46
  L-homoserine + succinyl-CoA = O-succinyl-L-homoserine + CoA [RHEA:22008]
  Location: Cytoplasm
  Evidence for the pathway: by sequence model
